Complex: BAK1-RLP30-SOBIR1, immune response complex
Organism: Arabidopsis thaliana
Complex Portal accession: CPX-26782
Assembly: Heterotrimer

Activates pattern-triggered immunity (PTI) upon sensing SCPs (small cysteine-rich proteins) and SCP‑like microbial patterns secreted by fungi and oomycetes, as well as SCP‑unrelated patterns from Pseudomonas species. PTI triggers a broad spectrum of defence responses, including reactive oxygen species production, defence gene expression, and cell wall reinforcement, which collectively restrict pathogen growth and limit infection.

Properties: RLP30, a cell-surface leucine-rich repeat receptor-like protein (LRR-RLP) lacks a cytoplasmic kinase domain and depends on co-receptors for signalling. It constitutively associates with the LRR co-receptor SOBIR1 at the plasma membrane. Upon MAMPs (Microbe-Associated Molecular Patterns) sensing, RLP30 recruits the BAK1 leading to the formation of a tripartite complex. The resulting complex positions the extracellular ligand-bound RLP30 with the intracellular kinase domains of SOBIR1 and BAK1, allowing trans-phosphorylation and activation of PTI in response to MAMPs.

Gene Ontology: defense response to bacterium (GO:0042742); defense response to fungus (GO:0050832); defense response to oomycetes (GO:0002229); plasma membrane (GO:0005886); pattern recognition receptor activity (GO:0038187)

Components:
- BAK1 (BRASSINOSTEROID INSENSITIVE 1-associated receptor kinase 1, UniProt Q94F62), 1 copy
- RLP30 (Receptor-like protein 30, UniProt Q9MA83), 1 copy
- SOBIR1 (Leucine-rich repeat receptor-like serine/threonine/tyrosine-protein kinase SOBIR1, UniProt Q9SKB2), 1 copy

EC: 2.7.10.1, 2.7.11.1
Rhea reactions: RHEA:46608, RHEA:10596, RHEA:17989
Evidence: biological system reconstruction evidence based on inference from background scientific knowledge used in manual assertion (ECO:0005547)
References: PMID 24104566, PMID 25064074, PMID 30407725